Pathway figure: The ROS pathway in aging and AD pathogenesis
Paper: Functional analyses of major cancer-related signaling pathways in Alzheimer’s disease etiology. Jianping Guo, et al. Biochim Biophys Acta. ;1868(2):341-358. PMC5675793, F6

Caption: The role of the ROS pathway in aging and AD pathogenesis. Briefly, different stress-induced ROS, which could subsequently regulate multiple kinases and transcriptional factors to contribute aging and AD pathogenesis. Where indicated, red arrow indicates positive regulation and black line suggests negative regulation.
